Intracellular signaling pathway within cranial neural crest cells mediated by endothelin-1 (Edn1)
Regulation of Facial Morphogenesis by Endothelin Signaling: Insights from Mice and Fish. David E. Clouthier, et al. Am J Med Genet A. ;152A(12):2962-2973. PMC2974943, F2

Intracellular signaling pathway within cranial neural crest cells mediated by endothelin-1 (Edn1). Preproendothelin-1 coming from cells within the pharyngeal arch environment undergoes two processing events (Furin A/B and endothelin converting enzyme 1/2 (Ece1, 2) before binding to the endothelin-A receptor (Ednra). This initiates signaling through Gαq/Gα11, resulting in phospholipase-β3 activity (Plcβ3) and thus changes in gene expression. Genetic evidence that individual Edn1/Ednra pathway members regulate craniofacial development has come from either mouse (highlighted in orange), zebrafish (highlighted in blue) or both (highlighted in orange/blue).

Possible Homo sapiens genes, matched automatically to the figure's text: FURIN, EDN1, ECE2, ECE1
